A lipid-related gene of Mus musculus (LIPID MAPS Proteome Database).

Function: The hepatic sodium/bile acid uptake system exhibits broad substrate specificity and transports various non-bile acid organic compounds as well. It is strictly dependent on the extracellular presence of sodium.
Similarity: Belongs to the bile acid:sodium symporter (BASS) (TC 2.A.28) family. {ECO:0000305}.
Subcellular Location: Membrane; Multi-pass membrane protein.
KEGG pathways: Bile secretion
Reactome pathways: Bile acid and bile salt metabolism; Recycling of bile acids and salts
GO function: bile acid:sodium symporter activity (IEA)
GO component: basolateral plasma membrane (IEA); integral component of membrane (IEA); membrane (IDA)
Domains: Bile acid:sodium symporter; Bile acid:sodium symporter/arsenical resistance protein Acr3

The entry described above is Slc10a1, solute carrier family 10 (sodium/bile acid cotransporter family), member 1 (Mus musculus).